Organism: Homo sapiens
Specific function: GTPase-activating protein for the ADP ribosylation factor family (Potential). Binds phosphatidylinositol 3,4,5-trisphosphate (PtdInsP3) and inositol 1,3,4,5-tetrakisphosphate (InsP4). Possesses a stoichiometry of two binding sites for InsP4 with identical affinity.
Domains: PH (PF00169), ArfGap (PF01412)

Associated metabolites:
Phosphatidylinositol 3,4,5-trisphosphate

Gene Ontology:
Biological process: positive regulation of GTPase activity; inositol lipid-mediated signaling; heart development
Cellular component: cytoplasm; intracellular membrane-bounded organelle; mitochondrial envelope; plasma membrane
Molecular function: metal ion binding; inositol 1,3,4,5 tetrakisphosphate binding; phosphatidylinositol-4,5-bisphosphate binding; protein-macromolecule adaptor activity; phosphatidylinositol-3,4-bisphosphate binding; GTPase activator activity; phosphatidylinositol-3,4,5-trisphosphate binding

References:
PMID 15489334, PMID 12018390, PMID 10843809, PMID 14690521

Protein: Arf-GAP with dual PH domain-containing protein 2 (gene ADAP2, UniProt Q9NPF8, HMDBP14125); also called Centaurin-alpha-2, Cnt-a2